Participants:
- hexadecan-1-ol: CHEBI:16125; formula C16H34O, charge 0; SMILES CCCCCCCCCCCCCCCCO
- (9Z)-hexadecenoyl-CoA [palmitoleoyl-CoA(4−)]: CHEBI:61540; formula C37H60N7O17P3S, charge -4; SMILES CCCCCC/C=C\CCCCCCCC(=O)SCCNC(=O)CCNC(=O)[C@H](O)C(C)(C)COP(=O)([O-])OP(=O)([O-])OC[C@H]1O[C@@H](n2cnc3c(N)ncnc32)[C@H](O)[C@@H]1OP(=O)([O-])[O-]
- hexadecyl (9Z)-hexadecenoate [palmityl palmitoleate]: CHEBI:75629; formula C32H62O2, charge 0; SMILES CCCCCC/C=C\CCCCCCCC(=O)OCCCCCCCCCCCCCCCC
- CoA [coenzyme A(4−)]: CHEBI:57287; formula C21H32N7O16P3S, charge -4; SMILES CC(C)(COP(=O)([O-])OP(=O)([O-])OC[C@H]1O[C@@H](n2cnc3c(N)ncnc32)[C@H](O)[C@@H]1OP(=O)([O-])[O-])[C@@H](O)C(=O)NCCC(=O)NCCS
Reaction SMILES (left to right): CCCCCCCCCCCCCCCCO.CCCCCC/C=C\CCCCCCCC(=O)SCCNC(=O)CCNC(=O)[C@H](O)C(C)(C)COP(=O)([O-])OP(=O)([O-])OC[C@H]1O[C@@H](N2C=NC3=C2N=CN=C3N)[C@H](O)[C@@H]1OP(=O)([O-])[O-]>>CCCCCC/C=C\CCCCCCCC(=O)OCCCCCCCCCCCCCCCC.CC(C)(COP(=O)([O-])OP(=O)([O-])OC[C@H]1O[C@@H](N2C=NC3=C2N=CN=C3N)[C@H](O)[C@@H]1OP(=O)([O-])[O-])[C@@H](O)C(=O)NCCC(=O)NCCS
Status: approved, chemically balanced.

Enzymes curated in Swiss-Prot (4 proteins, 2 organisms):
- Homo sapiens (Human): AWAT1, Acyl-CoA wax alcohol acyltransferase 1 (Q58HT5; physiological direction left-to-right; experimental; PMID:15671038); AWAT2, Acyl-CoA wax alcohol acyltransferase 2 (Q6E213; physiological direction left-to-right; experimental; PMID:15671038)
- Mus musculus (Mouse): Awat1, Acyl-CoA wax alcohol acyltransferase 1 (A2ADU9; physiological direction left-to-right; by similarity); Awat2, Acyl-CoA wax alcohol acyltransferase 2 (Q6E1M8; by similarity)

Literature: PMID:15671038

These participants make up RHEA:38247: hexadecan-1-ol + (9Z)-hexadecenoyl-CoA = hexadecyl (9Z)-hexadecenoate + CoA
Gene Ontology function: GO:0047196 long-chain-alcohol O-fatty-acyltransferase activity
Specific form of: a long chain fatty alcohol + a fatty acyl-CoA = a long-chain alcohol wax ester + CoA (RHEA:38443)
